Organisms with evidence: Escherichia coli K-12 substr. MG1655
Source: MetaCyc

Steps:
1. all apo-acyl carrier proteins + coenzyme A => adenosine 3',5'-bisphosphate + all holo-acyl carrier proteins + H+ (EC 2.7.8.7)
   enzyme: CoA:apo-[acyl-carrier protein]-pantetheinephosphotransferase [Bacillus subtilis], encoded by sfp (BSU03570)
   enzyme: holo-[acyl-carrier-protein] synthase [Escherichia coli], encoded by acpS (b2563); cofactors: Mg2+; inhibited by potassium chloride, ammonium sulfate, acyl carrier protein; located in cytosol
   enzyme: holo-[acyl carrier protein] synthase [Escherichia coli], encoded by acpT (b3475); located in cytosol
   enzyme: 4'-phosphopantetheinyl transferase [Homo sapiens], encoded by AASDHPPT (CGI-80); located in cytosol
   follows step 2
2. all holo-acyl carrier proteins + H2O => 4'-phosphopantetheine + all apo-acyl carrier proteins + H+ (EC 3.1.4.14)
   enzyme: acyl carrier protein phosphodiesterase [Escherichia coli], encoded by acpH (b0404); cofactors: Zn2+, Fe2+, Co2+, Mg2+; located in cytosol

Genes (5): sfp, acpS, acpT, AASDHPPT, acpH

Pathway name: acyl carrier protein metabolism

Identifier: PWY-6012
Synonyms: [acp] metabolism; ACP metabolism; ACP metab
Pathway class: Protein Modification
Expected taxonomic range: Bacteria
References: PMID 12815048, 16107329

Summary:
All polyketide synthases, fatty-acid synthases and non-ribosomal peptide synthases require post-translational modification of their constituent acyl-carrier-protein (ACP) domains to become catalytically active. The inactive apo-proteins are converted into their active holo-forms by transfer of the 4'-phosphopantetheine moiety of coenzyme A to the side chain hydroxy group of a conserved serine residue in each ACP domain.

The human L-aminoadipate-semialdehyde dehydrogenase-phosphopantetheinyl transferase enzyme can activate both the ACP domain of the human cytosolic multifunctional fatty acid synthase and that associated with human mitochondria as well as peptidyl-carrier and acyl-carrier proteins from prokaryotes [PMID 12815048]. In yeast, on the other hand, three different enzymes catalyze the activation of different ACP proteins.

Removal of the 4-phosphopantetheinyl moiety from holo-ACP is carried out by EC 3.1.4.14, acyl carrier protein phosphodiesterase. The enzyme from Escherichia coli has been characterized, and found not to be essential for growth. Its physiological role of is unknown [PMID 16107329].
